Organism: Homo sapiens

Receptors in cell-cell communication lists:
HRAS (GTPase HRas): listed by OmniPath ligrecextra

Ligand: C3W5P5